FPL 55712
Oryctolagus cuniculus, Comparative Toxicogenomics Database, MeSH C006312

FPL 55712 results in decreased activity of protein:
- ALOX5 (PMID 2724698)
